diphyllin biosynthesis (MetaCyc pathway; reactions matched in BKMS-react)

-  (EC 1.14.14): justicidin B + reduced [NADPH-hemoprotein reductase] + dioxygen = diphyllin + oxidized [NADPH-hemoprotein reductase] + H2O
   note: natural substrates, generic, protein
   ids: MetaCyc RXN-12441
Gene names in square brackets are Swiss-Prot proteins with that EC number.